Pathway figure: Signaling pathways altered by XWL-1-48
Paper: XWL-1-48 exerts antitumor activity via targeting topoisomerase II and enhancing degradation of Mdm2 in human hepatocellular carcinoma. Yajie Wang, et al. Sci Rep. 2017;7:9989. PMC5577045, Figure 8
Text mining of the figure suggests these Homo sapiens genes: FAS, BAX, MDM2, ATM, TOP1, H2AX

Caption: Signaling pathways altered by XWL-1-48. XWL-1-48 is a novel orally topoisomerase II inhibitor and exerts potent in vitro and in vivo antitumor activity against HCC. Treatment of XWL-1-48 significantly inhibited topoisomerase II activity, activated ATM/Chk2/Cdc25A and ATM/p53/p21 pathways, triggered DNA damage response, arrested cell cycle at S phase, and induced mitochondria- and death receptor-mediated apoptosis. Meanwhile, XWL-1-48 strongly blocked PI3K/Akt/Mdm2 pathway, enhanced degradation of Mdm2, and suppressed HCC cell survival.
